melamine
Rattus norvegicus, Comparative Toxicogenomics Database, MeSH C011907

Melamine results in increased expression of:
- A2m, Cd44, Clu, Gpnmb, Havcr1, Lcn2, Tnfrsf12a (PMID 23052191)

Melamine results in increased expression of protein:
- Cd44, Krt14 (PMID 33211169)

Melamine results in decreased expression of protein:
- Grin1, Grin2b (PMID 28206646)

Melamine results in decreased expression of:
- Tff3 (PMID 23052191)

Interactions in context:
- [melamine co-treated with cyanuric acid] results in increased expression of ALB protein (PMID 22610612)
- [cyanuric acid co-treated with melamine] results in increased expression of CLU mRNA (PMID 21784140)
- [melamine co-treated with cyanuric acid] results in increased expression of CLU mRNA (PMID 23022069)
- [melamine co-treated with cyanuric acid] results in increased expression of CLU protein (PMID 22610612, 23022069)
- [cyanuric acid co-treated with melamine] results in increased expression of HAVCR1 mRNA (PMID 21784140)
- [melamine co-treated with cyanuric acid] results in increased expression of HAVCR1 mRNA (PMID 23022069)
- [melamine co-treated with cyanuric acid] results in increased expression of HAVCR1 protein (PMID 22610612, 23022069)
- [cyanuric acid co-treated with melamine] results in increased expression of LCN2 mRNA (PMID 21784140)
- [melamine co-treated with cyanuric acid] results in increased expression of LCN2 mRNA (PMID 23022069)
- [cyanuric acid co-treated with melamine] results in increased expression of SPP1 mRNA (PMID 21784140)
- [melamine co-treated with cyanuric acid] results in increased expression of SPP1 mRNA (PMID 23022069)
- [melamine co-treated with cyanuric acid] results in increased expression of SPP1 protein (PMID 22610612, 23022069)
- [cyanuric acid co-treated with melamine] results in increased expression of TIMP1 mRNA (PMID 21784140)
- [melamine co-treated with cyanuric acid] results in increased expression of TIMP1 mRNA (PMID 23022069)

Effects on cell and tissue processes:
- LY 379268 inhibits the reaction [melamine affects action potential initiation], in Prefrontal Cortex, Neurons (PMID 34280503)
- melamine affects action potential initiation, in Prefrontal Cortex, Neurons (PMID 34280503)
- melamine results in increased detection of oxidative stress, in Hippocampus (PMID 33243008)
- [melamine results in increased detection of oxidative stress] which results in increased abundance of Hydroxyl Radical, in Hippocampus (PMID 33243008)
- [melamine results in increased detection of oxidative stress] which results in increased abundance of Superoxides, in Hippocampus (PMID 33243008)
- LY 379268 inhibits the reaction [melamine affects learning], in Peritoneal Cavity (PMID 33243008)
- LY 379268 inhibits the reaction [melamine affects learning], in CA1 Region, Hippocampal (PMID 33243008)
- melamine affects learning, in Peritoneal Cavity (PMID 33243008)
- LY 379268 inhibits the reaction [melamine affects memory] (PMID 34280503)
- melamine affects memory (PMID 34280503)
- melamine results in decreased memory, in CA1 Region, Hippocampal (PMID 28206646)
- melamine results in increased mononuclear cell migration, in Urinary Bladder (PMID 33211169)
- melamine affects regulation of long-term synaptic potentiation, in CA1 Region, Hippocampal (PMID 28206646)
- melamine affects response to odorant (PMID 34280503)
